Automatic matches of the figure's words to Caenorhabditis elegans gene names (unchecked): glp-1, lst-1, sygl-1, ist-1, gld-1, lag-2, gld-2, lag-1, prom-1

Caption: (A) Schematic of the adult hermaphrodite distal germline. The distal end of the germline is capped by a somatic distal tip cell (DTC). Progenitor zone cells are shown in green; meiotic prophase cells are in red. Dashed line indicates the progenitor zone–meiotic prophase boundary, the operationally defined point of meiotic entry []. GLP-1 signaling maintains germline stem cell fate and GLP-1 mediated transcription occurs in the distal most ~5 cell diameters (cd) of the germline [,]. LST-1 and SYGL-1 protein are observed in the distal most 5 or 10 cell diameters, respectively []. (B) Genetic pathway controlling the stem cell fate vs meiotic development decision in the distal end of C. elegans germline. GLP-1 signaling acts, at least in part, through transcriptional targets lst-1 and sygl-1 to repress the GLD-1, GLD-2 and SCFPROM-1 meiotic entry pathways (reviewed in []). GLP-1(ICD), GLP-1 intracellular domain.
Paper: GLP-1 Notch—LAG-1 CSL control of the germline stem cell fate is mediated by transcriptional targets lst-1 and sygl-1. Jian Chen, et al. PLoS Genet. 2020 Mar;16(3):e1008650. PMC7153901, F1
Pathway figure: GLP-1 Notch—LAG-1 CSL control of the germline stem cell fate is mediated by transcriptional targets lst-1 and sygl-1
